Target: SYT16
Organism: Homo sapiens
Identifier: Q17RD7
Protein name: Synaptotagmin-16

Regulation collected from pathway and interaction resources:
1. Binding partners, no direction known: AGTRAP [HuRI, IntAct; PMID 25416956, 29892012, 31515488]; RABAC1 [HuRI, IntAct; PMID 25416956, 29892012, 31515488, 32296183]

Intercellular roles and location: intracellular, transmembrane